ATXN1: innate immunity interactions
Curated in InnateDB. Organism: Homo sapiens.

Phosphorylation of ATXN1 by AKT1 (phosphorylation reaction; AKT1 as enzyme, ATXN1 as enzyme target). in-gel kinase assay, PMID 12757707; protein kinase assay, PMID 12757707
YWHAE physically interacts with ATXN1 (physical interaction). two hybrid, PMID 12757707; anti tag coimmunoprecipitation, epithelial cell, cervical cancer cell line, PMID 12757707; two hybrid, PMID 23275563; pull down, PMID 12757707
YWHAZ physically interacts with ATXN1 (physical interaction). anti tag coimmunoprecipitation, epithelial cell, cervical cancer cell line, PMID 12757707; pull down, PMID 12757707